Organism: Escherichia coli K-12 MG1655
Location: Cell inner membrane; Multi-pass membrane protein
General function: Involved in amino acid transmembrane transporter activity

Protein: Inner membrane transporter ycaM (ycaM, b0899, UniProt P75835)